Organism: Homo sapiens
Source: CORUM
Cell line: HEK293 cells
Purification: anti tag coimmunoprecipitation; cross-linking study
Reference: PMID 23333276

Subunits (3):
- GFRA1 (GDNF family receptor alpha 1): GDNF family receptor alpha-1
- SORL1 (sortilin related receptor 1): Sortilin-related receptor
- GDNF (glial cell derived neurotrophic factor): Glial cell line-derived neurotrophic factor

Complex: GDNF-GFRA1-SORL1 complex
SorLA binding to GDNF and GFRalpha1 traffics the ternary GDNF-GFRA4-SORL1 complex complex from the cell surface to endosomal compartments, thereby mediating uptake and clearance of extracellular GDNF as well as redistribution of the GFRalpha1 receptor pool.
Synonyms: SorLA-GFRalpha1-GDNF complex
Functions: protein targeting to lysosome; receptor tyrosine kinase binding; brain-derived neurotrophic factor receptor signaling pathway
